Acetaminophen
organism not stated, Comparative Toxicogenomics Database, MeSH D000082

Acetaminophen results in increased expression of protein modified form:
- BCL2, BCL2L1, MAPK8 (PMID 20166895)

Acetaminophen results in decreased expression of mRNA:
- GCLC, GCLM, NQO1 (PMID 25818464)

Acetaminophen results in decreased activity of protein:
- PTGS1, PTGS2 (PMID 17606472)

Acetaminophen results in increased expression of protein:
- CYP2E1 (PMID 20166895)

Acetaminophen results in increased expression of mRNA:
- SOD1 (PMID 25818464)

Interactions in context:
- ABCC1 protein results in increased transport of Acetaminophen (PMID 23728527)
- pyrazolanthrone inhibits the reaction [Acetaminophen results in increased expression of BCL2 protein modified form] (PMID 20166895)
- Taurine inhibits the reaction [Acetaminophen results in increased expression of BCL2 protein modified form] (PMID 20166895)
- pyrazolanthrone inhibits the reaction [Acetaminophen results in increased expression of BCL2L1 protein modified form] (PMID 20166895)
- Taurine inhibits the reaction [Acetaminophen results in increased expression of BCL2L1 protein modified form] (PMID 20166895)
- CYP1A2 results in increased oxidation of Acetaminophen (PMID 8861779)
- [CYP1A2 results in increased oxidation of Acetaminophen] which results in increased chemical synthesis of N-acetyl-4-benzoquinoneimine (PMID 8861779)
- Buthionine Sulfoximine promotes the reaction [CYP2E1 protein affects the oxidation of Acetaminophen] (PMID 20404090)
- CYP2E1 protein affects the metabolism of and results in decreased abundance of Acetaminophen (PMID 20166895)
- CYP2E1 protein affects the oxidation of Acetaminophen (PMID 20404090)
- CYP2E1 protein results in increased metabolism of Acetaminophen (PMID 20423716, 23628456)
- CYP2E1 results in increased metabolism of Acetaminophen (PMID 20566340)
- Taurine inhibits the reaction [Acetaminophen results in increased expression of CYP2E1 protein] (PMID 20166895)
- [GCSH mRNA co-treated with CYP3A4 protein] affects the susceptibility to Acetaminophen (PMID 19958826)
- [GCLC protein co-treated with GCLM protein] affects the susceptibility to Acetaminophen (PMID 17584759)
- sulforaphane inhibits the reaction [Acetaminophen results in decreased expression of GCLC mRNA] (PMID 25818464)
- sulforaphane inhibits the reaction [Acetaminophen results in decreased expression of GCLM mRNA] (PMID 25818464)
- Acetaminophen promotes the reaction [Tetradecanoylphorbol Acetate results in increased expression of IFNG mRNA] (PMID 24603311)
- Acetaminophen promotes the reaction [Tetradecanoylphorbol Acetate results in increased expression of IL2 mRNA] (PMID 24603311)
- MPO protein results in increased metabolism of Acetaminophen (PMID 14758789)
- sulforaphane inhibits the reaction [Acetaminophen results in decreased expression of NQO1 mRNA] (PMID 25818464)
- PTGS1 protein results in increased metabolism of Acetaminophen (PMID 14758789)
- Acetaminophen inhibits the reaction [SNCA protein binds to SNCA protein] (PMID 18164319)
- sulforaphane promotes the reaction [Acetaminophen results in increased expression of SOD1 mRNA] (PMID 25818464)
- UGT1A6 protein results in increased glucuronidation of Acetaminophen (PMID 16023900)
- UGT1A9 protein results in increased glucuronidation of Acetaminophen (PMID 16023900)

Effects on cell and tissue processes:
- Acetaminophen results in decreased leukocyte chemotaxis, in Neutrophils (PMID 7648987)
- Acetaminophen results in increased lipid oxidation, in Hepatocytes, Cells, Cultured (PMID 25818464)
- sulforaphane inhibits the reaction [Acetaminophen results in increased lipid oxidation], in Hepatocytes, Cells, Cultured (PMID 25818464)
- Acetaminophen results in decreased membrane lipid catabolic process (PMID 11724102, 20133658)
- Acetaminophen results in increased membrane lipid catabolic process, in Hepatocytes, Cell Membrane (PMID 6479308)
- Acetaminophen results in increased positive regulation of cell death, in Hepatocytes, Cells, Cultured (PMID 25818464)
- sulforaphane inhibits the reaction [Acetaminophen results in increased positive regulation of cell death], in Hepatocytes, Cells, Cultured (PMID 25818464)
- Acetaminophen results in decreased positive regulation of glutathione biosynthetic process, in Hepatocytes, Cells, Cultured (PMID 25818464)
- sulforaphane inhibits the reaction [Acetaminophen results in decreased positive regulation of glutathione biosynthetic process], in Hepatocytes, Cells, Cultured (PMID 25818464)
